Organism: Homo sapiens

Components:
- tetra-mu3-sulfido-tetrairon (CHEBI:49883)
- CIAO1 (Probable cytosolic iron-sulfur protein assembly protein CIAO1, UniProt O76071)
- MMS19 (MMS19 nucleotide excision repair protein homolog, UniProt Q96T76)
- CIAO3 (Cytosolic iron-sulfur assembly component 3, UniProt Q9H6Q4)
- CIAO2B (Cytosolic iron-sulfur assembly component 2B, UniProt Q9Y3D0)

hu.MAP: huMAP3_07852.1
Evidence: physical interaction evidence used in manual assertion (ECO:0000353); intact:EBI-30850836
References: PMID 23585563, PMID 34829609

Complex: CIAO1-CIAO2B-CIAO3-MMS19 cytosolic iron-sulfur protein assembly complex
Complex Portal accession: CPX-2837
Also called: MMS19 complex; CIA-targeting complex; CIA complex; CTC complex

Transfers [4Fe-4S] clusters assembled on the NUBP1-NUBP2 Fe-S cluster assembly scaffold complex (CPX-2823) on to cytosolic and/ or nuclear Fe/S proteins. CIAO3 receives the [4Fe-4S] cluster from the scaffold complex and then binds to the CIAO2B-CIAO1-MMS19 heterotrimer. Responsible for the maturation of many cytosolic proteins, such as DPYD (Q12882) and also transfers the Fe-S clusters to nuclear Fe-S proteins, such as POLD1 (P28340), the DNA helicase XPD (P18074) and RTEL1 (Q9NZ71)

Gene Ontology: CIA complex (GO:0097361); iron-sulfur cluster assembly (GO:0016226); cytoplasm (GO:0005737)